Class: voltage-gated ion channel

Ligands:
- Endogenous: anandamide (channel blocker, antagonist; pIC50 6.5; human; PMID 11742980)
- Approved drug: efonidipine (channel blocker, pore blocker; pIC50 6.4; human; PMID 16899990)
- Approved drug: flunarizine (channel blocker, antagonist; pIC50 5.4; human; PMID 11784784)
- Approved drug: mibefradil (channel blocker, pore blocker, non-selective; pIC50 5.9-7.2; human; PMID 10991994)
- Approved drug: pimozide (channel blocker, pore blocker; pIC50 7.3; rat; PMID 11784784)
- Approved drug: pimozide (channel blocker, pore blocker; pIC50 6.8; human; PMID 36075145)
- 3β-OH (channel blocker, pore blocker; pIC50 5.5; rat; PMID 29576117)
- ABT-639 (channel blocker, pore blocker; pIC50 5.7; human; PMID 24726441, 38342359)
- ACT-709478 (channel blocker, inhibition; pIC50 7.7; human; PMID 29116786)
- ML218 (channel blocker, pore blocker; pIC50 6.5; human; PMID 22368764)
- Ni2+ (channel blocker, pore blocker, non-selective; pIC50 4.9-5.2; human; PMID 10585925)
- TTA-A2 (channel blocker, pore blocker; pIC50 8.0; human; PMID 23257507)
- TTA-P2 (channel blocker, pore blocker; pIC50 7.0; rat; PMID 21821734)
- buxusemine L (channel blocker, inhibition; pIC50 6.3; human; PMID 37997012)
- suvecaltamide (channel blocker, inhibition; pIC50 8.1; human; PMID 27579577)
- ulixacaltamide (channel blocker, pore blocker; pIC50 6.8; human; voltage-dependent; PMID 22344687)
- kurtoxin (gating inhibitor, antagonist, non-selective; pIC50 7.3-7.6; rat; PMID 11896142, 10196582)

Target: Cav3.2
Family: Voltage-gated calcium channels  (CaV)
Genes: human CACNA1H; mouse Cacna1h; rat Cacna1h